Reactions and enzymes of one metabolic pathway
- phloretin hydrolase (EC 3.7.1.4); glucan 1,3-beta-glucosidase (EC 3.2.1.58) [Saccharomyces cerevisiae S288C BGL2, EXG1, EXG2, SPR1]; endo-1,3(4)-beta-glucanase (EC 3.2.1.6); glycosylceramidase (EC 3.2.1.62) [Homo sapiens LCT]; glucan 1,4-beta-glucosidase (EC 3.2.1.74); Sulfolobus solfataricus beta-glycosidase (EC 3.2.1.B26); Pyrococcus furiosus beta-glycosidase (EC 3.2.1.B28); Sulfolobus shibatae beta-glycosidase (EC 3.2.1.B33); Sulfolobus acidocaldarius beta-glycosidase (EC 3.2.1.B34); Thermococcus kodakaraensis beta-glycosidase (EC 3.2.1.B35); Pyrococcus horikoshii beta-glycosidase (EC 3.2.1.B40); tannase (EC 3.1.1.20); lactase (EC 3.2.1.108) [Homo sapiens LCT]; beta-primeverosidase (EC 3.2.1.149); beta-glucosidase (EC 3.2.1.21) [Homo sapiens GBA3; Escherichia coli K-12 bglX; Arabidopsis thaliana BGLU1, BGLU2, BGLU3, BGLU4, BGLU5, BGLU6, BGLU7, BGLU8, BGLU9, BGLU10, BGLU11, BGLU12]; beta-galactosidase (EC 3.2.1.23) [Homo sapiens GLB1, GLB1L, GLB1L2, GLB1L3; Mus musculus Glb1, Glb1l, Glb1l2, Glb1l3; Escherichia coli K-12 ebgA, lacZ; Arabidopsis thaliana BGAL10, BGAL11, BGAL12, BGAL13, BGAL14, BGAL15, BGAL16, BGAL17, BGAL1, BGAL2, BGAL3, BGAL4; Bacillus subtilis subsp. subtilis str. 168 yesZ, ganA]; beta-mannosidase (EC 3.2.1.25) [Homo sapiens MANBA; Mus musculus Manba]; alpha,alpha-trehalase (EC 3.2.1.28) [Homo sapiens TREH; Mus musculus Treh; Saccharomyces cerevisiae S288C ATH1, NTH1, NTH2; Escherichia coli K-12 treA, treF; Arabidopsis thaliana TRE1]; beta-D-fucosidase (EC 3.2.1.38); glucan endo-1,3-beta-D-glucosidase (EC 3.2.1.39) [Saccharomyces cerevisiae S288C DSE4, ACF2, TOH1, TOS1; Arabidopsis thaliana BG1, BG3, BG4, BG5, At4g16260, At5g42100, At1g32860, At4g29360, At5g56590, At2g27500, At1g11820, At1g66250]; cellulase (EC 3.2.1.4) [Escherichia coli K-12 bcsZ; Arabidopsis thaliana At1g75680, At2g32990, At2g44540, At2g44550, At2g44560, At2g44570, At3g43860, At4g02290, At4g09740, At4g11050, CEL2, At4g23560; Bacillus subtilis subsp. subtilis str. 168 eglS]: cellobiose + H2O = 2 beta-D-glucose
   note: retaining anomeric configuration (see R00026); The enzymatic hydrolysis of cellulose involves three types of cellulases (endoglucanases, exoglucanases and β-glucosidases) working in synergy. Endoglucanases (|FRAME: RXN-2043 "EC 3.2.1.4"|) randomly cleave the β-1,4 glycosidic linkages of cellulose; Exoglucanases (such as cellobiohydrolases, |FRAME: 3.2.1.91-RXN EC 3.2.1.91"|) attack cellulose chain ends to produce the constitutive unit of cellulose, cellobiose (a dimer of glucose linked by a β-1,4 glycosidic bond); and β-glucosidases (|FRAME: 3.2.1.21-RXN "EC 3.2.1 21"|) hydrolyse cellobiose into two molecules of glucose.; natural substrates
   ids: KEGG R00026,R00306,R06092,R06104; MetaCyc RXN-10773,RXN-22894; SABIO-RK 618,799; BRENDA BS189636,BS372807
- cellulase (EC 3.2.1.4) [Escherichia coli K-12 bcsZ; Arabidopsis thaliana At1g75680, At2g32990, At2g44540, At2g44550, At2g44560, At2g44570, At3g43860, At4g02290, At4g09740, At4g11050, CEL2, At4g23560; Bacillus subtilis subsp. subtilis str. 168 eglS]: cellulose + H2O = cellodextrin
   note: natural substrates
   ids: MetaCyc RXN-2043
- cellulose 1,4-beta-cellobiosidase (non-reducing end) (EC 3.2.1.91): cellodextrin + H2O = D-cellobiose
   note: natural substrates
   ids: MetaCyc 3.2.1.91-RXN
Gene names in square brackets are Swiss-Prot proteins with that EC number.

Pathway: cellulose degradation II (fungi) (MetaCyc pathway; reactions matched in BKMS-react)